Relations of Homo sapiens GGTA2P in Comparative Toxicogenomics Database, through Pathway Commons

GGTA2P is affected by S-(1,2-dichlorovinyl)-L-cysteine [PMID 35811015]; lipopolysaccharide [PMID 35811015].